MNXR155706: reaction in the MetaNetX namespace

Reaction: Decanoyl acyl carrier protein (MNXM1092835) + 4 CO2 (MNXM13) + 8 NADP(+) (MNXM5) + 4 acyl carrier protein = Acetyl-[pcp] (MNXM727672) + 4 carboxyacetyl-[acyl-carrier protein] (MNXM731937) + 8 NADPH (MNXM738702)
Not balanced or not checked.
Compounds:
- Decanoyl acyl carrier protein (MNXM1092835; biggM:decacp)
- CO2 (MNXM13; chebi:16526), CO2, charge 0, SMILES O=C=O
- NADP(+) (MNXM5; chebi:58349), C21H25N7O17P3, charge -3, SMILES NC(=O)C1=CC=C[N+]([C@@H]2O[C@H](COP(=O)([O-])OP(=O)([O-])OC[C@H]3O[C@@H](N4C=NC5=C4N=CN=C5N)[C@H](OP(=O)([O-])[O-])[C@@H]3O)[C@@H](O)[C@H]2O)=C1
- acyl carrier protein (named as in the source reaction)
- Acetyl-[pcp] (MNXM727672; chebi:2410), C2H3OS*, charge 0, SMILES [*]SC(C)=O
- carboxyacetyl-[acyl-carrier protein] (MNXM731937; chebi:17330), C3H3O3S*, charge 0, SMILES [*]SC(=O)CC(=O)O
- NADPH (MNXM738702; chebi:57783), C21H26N7O17P3, charge -4, SMILES NC(=O)C1=CN([C@@H]2O[C@H](COP(=O)([O-])OP(=O)([O-])OC[C@H]3O[C@@H](N4C=NC5=C4N=CN=C5N)[C@H](OP(=O)([O-])[O-])[C@@H]3O)[C@@H](O)[C@H]2O)C=CC1

The same reaction in each source database:
- BiGG DECACP: 4 Acyl carrier protein + 4 CO2 CO2 + 8 Nicotinamide adenine dinucleotide phosphate + Decanoyl acyl carrier protein = Acetyl-ACP + 4 Malonyl-[acyl-carrier protein] + 8 Nicotinamide adenine dinucleotide phosphate - reduced
